# IHF regulon

Organism: Pseudomonas putida KT2440
Source: CollecTF

Activated targets (13):
Operon PP_0378 to PP_0377
  - PP_0378: site TACAACTCGATG at NC_002947.3:458943-458954, Consensus search, DNA-array expression analysis, PMID 22510163
  - PP_0377
- PP_0837: site ATCAATTTCATG at NC_002947.3:973589-973600, Consensus search, DNA-array expression analysis, PMID 22510163
Operon PP_1002 to PP_1000
  - PP_1002: site TTCAAACGCATG at NC_002947.3:1142826-1142837, Consensus search, DNA-array expression analysis, PMID 22510163
  - PP_1001
  - PP_1000
Operon PP_1428 to PP_1429
  - PP_1428: site ATCAGCAGCTTG at NC_002947.3:1627288-1627299, Consensus search, DNA-array expression analysis, PMID 22510163
  - PP_1429
Operon PP_2680 to PP_2681
  - PP_2680: site AACAACAAGATG at NC_002947.3:3070085-3070096, Consensus search, DNA-array expression analysis, PMID 22510163
  - PP_2681
Operon PP_1279 to PP_1277
  - PP_1279: site AACAACACGATG at NC_002947.3:1471716-1471727, Consensus search, DNA-array expression analysis, PMID 22510163
  - PP_1278
  - PP_1277

Repressed targets (10):
- PP_4490: site TGTAAAATTATCG at NC_002947.3:5101744-5101756, Beta-gal reporter assay, DNAse footprinting, EMSA, PSSM site search, Site directed mutagenesis, Visual sequence inspection, PMID 17217960
Operon PP_0009 to PP_0008
  - PP_0009: site TACAGAGTTTTA at NC_002947.3:9238-9249, Consensus search, DNA-array expression analysis, PMID 22510163
  - PP_0008
Operon PP_1462 to PP_1463
  - PP_1462: site ATCAAGCAGTTG at NC_002947.3:1667427-1667438, Beta-gal reporter assay, Consensus search, DNA-array expression analysis, PMID 22510163
  - PP_1463
- PP_2256: site ATCAAGAACTTA at NC_002947.3:2572995-2573006, Consensus search, DNA-array expression analysis, PMID 22510163
- PP_3503: site AACAGCAAGTTG at NC_002947.3:3974509-3974520, Consensus search, DNA-array expression analysis, PMID 22510163
- PP_4418: site ATCAAGGCTTTG at NC_002947.3:5013528-5013539, Consensus search, DNA-array expression analysis, PMID 22510163
- PP_4421: site TTCAAGGCCATG at NC_002947.3:5017865-5017876, Consensus search, DNA-array expression analysis, PMID 22510163; site TTCAGTTCCATG at NC_002947.3:5017407-5017418, Consensus search, DNA-array expression analysis, PMID 22510163
- PP_4605: site TTCAACGCCATG at NC_002947.3:5225788-5225799, Consensus search, DNA-array expression analysis, PMID 22510163

Regulator gene: P0A126
